LGALS1 (lectin, galactoside-binding, soluble, 1)
Signalling relations curated in SPIKE. Organism: Homo sapiens.

Upstream: E2F1 activates (+) LGALS1 by transcription regulation. Generated from Curie catalysis cre956 and reaction () [Calzone 2008, PMID 18319725]
Interacts with: VCL (IP) [PMID 16189514]; YWHAZ [PMID 15161933]; SUSD2 (Y2H) [PMID 17145710, 17353931]; CD2 (IP) [PMID 16189514]; CD4 (IP) [PMID 16189514]; LGALS3BP (IP) [PMID 16189514]